Possible Homo sapiens genes, matched automatically to the figure's text: NOC2L, NBL1, IMMT, MCM8, PDE6B

Caption: A model for the regulation of biofilm formation in Paracoccus denitrificans based on the work described in this paper. Abbreviations: H-NOX, heme NO and oxygen binding; REC, receiver domain; HK, histidine kinase. GGDEF and EAL are sequence motifs associated with the diguanylate cyclase and phosphodiesterase, respectively. Enzymes and enzyme-catalyzed reactions are shown in black, signaling interactions in blue and gray (the latter indicating pathways that are likely to be indirect). We suggest that Hmp is the dominant pathway for NO metabolism in the static cultures used for biofilm assays.
Paper: Environmental and Genetic Determinants of Biofilm Formation in Paracoccus denitrificans. Santosh Kumar, et al. mSphere. 2017 Sep-Oct;2(5):e00350-17. PMC5588039, F4
Pathway figure: A model for the regulation of biofilm formation in Paracoccus denitrificans based on the work described in this paper
